Pathway: pentose phosphate pathway
Organism: Legionella pneumophila (strain Corby)

Class: Carbohydrate degradation

Sub-pathway: D-ribose 5-phosphate from D-ribulose 5-phosphate (non-oxidative stage)
Step 1 of 1: Ribose-5-phosphate isomerase A, gene rpiA (LPC_0113), UniProt A5I9R2, EC 5.3.1.6
  aldehydo-D-ribose 5-phosphate = D-ribulose 5-phosphate [RHEA:14657]
  Evidence for the pathway: by sequence model
